Automatic matches of the figure's words to Homo sapiens gene names (unchecked): IL1A, TRAF6, JAK2, IL6, TLR4, IL1R1, IL1R2

Caption: Cross-talk between TLR4 and IL-1 signaling pathways. Activation of TLR4 by lipopolysaccharide (LPS) initiates a signal through the Janus kinase signal transducer and activator of transcription 1 (JAK-STAT1) pathway as well as through tumor necrosis factor receptor-associated factor 6 (TRAF6). IL-1 signal transduction is initiated through the TRAF6 signaling pathway by the binding of either IL-1α or IL-1β to the IL-1R1/IL-1RAP complex. The IL-1R2/IL-1RAP complex competes for the binding of IL-1α and IL-1β and does not produce a signal when bound, therefore limiting the availability of IL-1α or IL-1β to bind to the IL-1R1/IL-1RAP complex. A dashed line indicates that other signaling molecules not shown are also involved in the pathway.
Paper: Interaction between Interleukin-1 Receptor 2 and Toll-like Receptor 4, and Cervical Cytokines. Kelli K. Ryckman, et al. J Reprod Immunol. ;90(2):220-226. PMC3147278, Figure 3
Pathway figure: Cross-talk between TLR4 and IL-1 signaling pathways
